Toll-Interacting Protein in Pulmonary Diseases. Abiding by the Goldilocks Principle
Toll-Interacting Protein in Pulmonary Diseases. Abiding by the Goldilocks Principle. Xiaoyun Li, et al. Am J Respir Cell Mol Biol. 2021 May;64(5):536-546. PMC8086045, F1

TOLLIP’s (Toll-interacting protein’s) genetic and molecular involvement in idiopathic pulmonary fibrosis (IPF) pathophysiology. TOLLIP reduces mitochondrial ROS, which suppresses the mitochondrial-apoptosis pathway. TOLLIP increases autophagy, which further inhibits apoptosis. TOLLIP levels in IPF vary on the basis of cell type and disease stage (alveolar type II and bronchial epithelial cells separated by dashed horizontal line), but reduced TOLLIP levels may contribute to early IPF development, whereas elevated levels may contribute to late-stage disease progression. The minor allele G for reference SNP 5743890 (rs5743890) is associated with reduced susceptibility and increased mortality from IPF, whereas rs111521887 and rs5743894 have the opposite effect on IPF susceptibility. Solid black arrows indicate positive effects, red lines with perpendicular bars indicate negative effects, and outlined arrows indicate up or down regulation. AT1 = alveolar type 1; AT2 = alveolar type 2; ECM = extracellular membrane; HBE = human bronchial epithelial; MMP7 = matrix metalloproteinase 7; ROS = reactive oxygen species; TGF-β = transforming growth factor-β.

Text mining of the figure suggests these Homo sapiens genes: NR4A3, TOLLIP, AGTR2, PGR-AS1, HBE1, IL6, MMP7, TGFB1, TGFB2, TGFB3, AGTR1, ATM, SLC33A1
